MNXR131633: 2-oxopent-4-enoate hydratase

Reaction: 5-Chloro-2-hydroxy-2,4-pentadienoate (MNXM166537) + H2O (WATER) = 5-Chloro-4-hydroxy-2-oxopentanoate (MNXM740521)
Not balanced or not checked.
EC numbers: 4.2.1.80 (2-oxopent-4-enoate hydratase)

The same reaction in each source database:
- SABIO-RK 12959: H2O + 5-Chloro-2-hydroxy-2,4-pentadienoate = 5-Chloro-4-hydroxy-2-oxopentanoate
